MNXR134509: reaction in the MetaNetX namespace

Reaction: D-glucose (MNXM1364061) + 4-tyrosol (MNXM4964) = salidroside (MNXM7761) + H2O (WATER)
Mass and charge balanced.
Compounds:
- D-glucose (MNXM1364061; chebi:4167), C6H12O6, charge 0, SMILES OC[C@H]1OC(O)[C@H](O)[C@@H](O)[C@@H]1O
- 4-tyrosol (MNXM4964; chebi:1879), C8H10O2, charge 0, SMILES OCCC1=CC=C(O)C=C1
- salidroside (MNXM7761; chebi:9009), C14H20O7, charge 0, SMILES OC[C@H]1O[C@@H](OCCC2=CC=C(O)C=C2)[C@H](O)[C@@H](O)[C@@H]1O
- H2O (WATER; mnx:WATER), H2O, charge 0, SMILES [H]O[H]

The same reaction in each source database:
- ModelSEED rxn03444: D-Glucose + Tyrosol = H2O + Salidroside
